Organism: Bos taurus
Type: enzyme
General function: Involved in heme binding
Specific function: Involved in oxygen transport from the lung to the various peripheral tissues.

Associated metabolites:
Iron; Oxygen; Heme

Protein: Hemoglobin subunit alpha (gene HBA, UniProt P01966, BMDBP01569)